L-tryptophan degradation via pyruvate pathway in Escherichia coli O17:K52:H18 (strain UMN026 / ExPEC)

Class: Amino-acid degradation

Sub-pathway: indole and pyruvate from L-tryptophan
Step 1 of 1: Tryptophanase, gene tnaA (ECUMN_4239), UniProt B7NF25, EC 4.1.99.1
  L-tryptophan + H2O = indole + pyruvate + NH4(+) [RHEA:19553]
  Cofactors: pyridoxal 5'-phosphate
  Evidence for the pathway: by sequence model
